Dolichyl phosphate biosynthesis (Dmel)
GO-CAM causal activity model. Organism: Drosophila melanogaster.
Gene products: Dhdds, Dolk, Ppdh, Pprd, Tango14

Activities:
1. ditrans,polycis-polyprenyl diphosphate synthase [(2E,6E)-farnesyl diphosphate specific] activity, enabled by dehydrodolichyl diphosphate synthase complex (made of Dhdds, Tango14) [sequence similarity: GO_REF:0000024]
   isopentenyl diphosphate(3-) + 2-trans,6-trans-farnesyl diphosphate(3-) => ditrans,polycis-polyprenyl diphosphate(3-) [GO_REF:0000024]
   occurs in: endoplasmic reticulum membrane [GO_REF:0000024]
   part of: dolichyl monophosphate biosynthetic process [GO_REF:0000024]

2. phosphatase activity, enabled by protein [curator inference: PMID 38821050]
   ditrans,polycis-polyprenyl diphosphate(3-) => ditrans,polycis-polyprenol [PMID 38821050]
   occurs in: endoplasmic reticulum [GO_REF:0000111]
   part of: dolichyl monophosphate biosynthetic process [PMID 38821050]

3. polyprenol dehydrogenase (NAD+) activity, enabled by Ppdh [sequence similarity: GO_REF:0000024]
   ditrans,polycis-polyprenol => di-trans,poly-cis-polyprenal [GO_REF:0000024]
   occurs in: endoplasmic reticulum membrane [GO_REF:0000111]
   part of: dolichyl monophosphate biosynthetic process [GO_REF:0000024]

4. polyprenal reductase activity, enabled by Pprd [sequence similarity: GO_REF:0000024]
   di-trans,poly-cis-polyprenal => di-trans,poly-cis-dolichal [GO_REF:0000024]
   occurs in: endoplasmic reticulum membrane [GO_REF:0000024]
   part of: dolichyl monophosphate biosynthetic process [GO_REF:0000024]

5. dolichal reductase (NADPH) activity, enabled by Ppdh [sequence similarity: GO_REF:0000024]
   di-trans,poly-cis-dolichal => dolichol [GO_REF:0000024]
   occurs in: endoplasmic reticulum membrane [GO_REF:0000111]
   part of: dolichyl monophosphate biosynthetic process [GO_REF:0000024]

6. dolichol kinase activity, enabled by Dolk [sequence similarity: GO_REF:0000024]
   dolichol => dolichyl phosphate(2-) [GO_REF:0000024]
   occurs in: endoplasmic reticulum membrane [GO_REF:0000024]
   part of: dolichyl monophosphate biosynthetic process [GO_REF:0000024]